Pathway figure: Puerarin pretreatment attenuates cardiomyocyte apoptosis induced by coronary microembolization in rats by activating the PI3K/Akt/GSK-3B signaling pathway
Paper: Puerarin pretreatment attenuates cardiomyocyte apoptosis induced by coronary microembolization in rats by activating the PI3K/Akt/GSK-3β signaling pathway. Zhi-Qing Chen, et al. Korean J Physiol Pharmacol. 2021 Mar 1;25(2):147-157. PMC7893491, F8
Text mining of the figure suggests these Homo sapiens genes: PIK3CA, PIK3CG, PIK3R3, PIK3R4, PIK3CB, PIK3CD, PIK3R5, PIK3R6, AKT2, AKT3, AKT1

Caption: . The graphical abstract shows that puerarin inhibits cardiomyocyte apoptosis induced by coronary microembolization in rats by activating the PI3K/Akt/GSK-3β signaling pathway.
